Candidate Homo sapiens genes, from OCR of the figure and alias matching: UST, LEPROT, RELA, MGAT2, CHPF

Caption: Chondrocyte gene network of CSGalNAcT-1 was classified as glycan biosynthesis and metabolism and functional pathway
Paper: Abnormal expression of chondroitin sulphate N-acetylgalactosaminyltransferase 1 and Hapln-1 in cartilage with Kashin–Beck disease and primary osteoarthritis. Jingjing Zheng, et al. Int Orthop. 2013 Oct;37(10):2051-2059. PMC3779571, F1
Pathway figure: Chondrocyte gene network of CSGalNAcT-1 was classified as glycan biosynthesis and metabolism and functional pathway
